OX40/OX40L as a Therapeutic Target in Atopic Dermatitis: A Scoping Review
OX40/OX40L as a Therapeutic Target in Atopic Dermatitis: A Scoping Review. Fernando Valenzuela, et al. Biologics. 2025;19(NA). PMC12054532, F1

Novel therapies targeting the OX40/OX40L costimulatory signaling pathway include monoclonal antibodies against OX40 (telazorlimab and rocatinlimab) and OX40L (amlitelimab)
